# MAPT mutation
KEGG variant 4137v1, Homo sapiens
Type: Loss of function
Gene: MAPT  microtubule associated protein tau

## Variations
mutations; OmimVar: 157140

## Networks
Cytoskeleton in neurons (nt06541)

## Diseases
Amyotrophic lateral sclerosis (ALS) (H00058)
Progressive supranuclear palsy (H00077)

## References
Strang KH et al. MAPT mutations, tauopathy, and mechanisms of neurodegeneration. Lab Invest 99:912-928 (2019) doi:10.1038/s41374-019-0197-x
